Elongation of fatty acids protein 3 (SUR4, YLR372W, UniProt P40319); also called Protein SRE1, Protein SUR4, v-SNARE bypass mutant gene 1 protein

Organism: Saccharomyces cerevisiae S288C
EC: 2.3.1.199
Location: Membrane; Multi-pass membrane protein (Probable)
General function: Involved in fatty acid elongase activity
Specific function: Affects plasma membrane H(+)-ATPase activity. May act on a glucose-signaling pathway that controls the expression of several genes that are transcriptionally regulated by glucose such as PMA1, HXT3 and SNF3. Could be also a component of the membrane bound fatty acid elongation systems that produce the 26-carbon very long chain fatty acids that are precursors for ceramide and sphingolipids. Is essential for the conversion of 24-carbon fatty acids to 26 carbon species

Pathways
Biosynthesis of unsaturated fatty acids (docosanoyl) (PW002408); Biosynthesis of unsaturated fatty acids (tetracosanoyl-CoA) (PW002404)

Gene Ontology
Component: integral to membrane; cell part; membrane part; intrinsic to membrane

References
PMID 8649379, PMID 8027068, PMID 9169871, PMID 9832547, PMID 9211877, PMID 16847258, PMID 18407956